EC 2.7.4.9: dTMP kinase (part 2 of 2)

Other names: thymidylate kinase; thymidylic acid kinase; TMPK
Class: Transferases (EC 2.-.-.-) > Transferring phosphorus-containing groups (EC 2.7.-.-) > Phosphotransferases with a phosphate group as acceptor (EC 2.7.4.-)
Reaction catalysed:
- dTMP + ATP = dTDP + ADP
Rhea reactions: dTMP + ATP = dTDP + ADP (RHEA:13517)
Cofactors recorded on its proteins: Mg(2+) (7)
Pathways recorded on its proteins:
- Pyrimidine metabolism; dTTP biosynthesis (33)

- Listeria monocytogenes serotype 4b (strain F2365): tmk (Q71W79)
- Listeria monocytogenes serovar 1/2a (strain ATCC BAA-679 / EGD-e): tmk (Q8Y3Y6)
- Listeria welshimeri serovar 6b (strain ATCC 35897 / DSM 20650 / CCUG 15529 / CIP 8149 / NCTC 11857 / SLCC 5334 / V8): tmk (A0AM28)
- Magnetococcus marinus (strain ATCC BAA-1437 / JCM 17883 / MC-1): tmk (A0L8T5)
- Malacoplasma penetrans (strain HF-2) (Mycoplasma penetrans): tmk (Q8EUV4)
- Mannheimia succiniciproducens (strain KCTC 0769BP / MBEL55E): tmk (Q65V34)
- Maridesulfovibrio salexigens (strain ATCC 14822 / DSM 2638 / NCIMB 8403 / VKM B-1763) (Desulfovibrio salexigens): tmk (C6BUG6)
- Marinomonas sp. (strain MWYL1): tmk (A6VXL0)
- Mesomycoplasma hyopneumoniae (strain 232) (Mycoplasma hyopneumoniae): tmk (Q601T1)
- Mesomycoplasma hyopneumoniae (strain 7448) (Mycoplasma hyopneumoniae): tmk (Q4A8A6)
- Mesomycoplasma hyopneumoniae (strain J / ATCC 25934 / NCTC 10110) (Mycoplasma hyopneumoniae): tmk (Q4AA79)
- Mesoplasma florum (strain ATCC 33453 / NBRC 100688 / NCTC 11704 / L1) (Acholeplasma florum): tmk (Q6F0E1)
- Mesorhizobium japonicum (strain LMG 29417 / CECT 9101 / MAFF 303099) (Mesorhizobium loti (strain MAFF 303099)): tmk (Q98MV4)
- Metallosphaera sedula (strain ATCC 51363 / DSM 5348 / JCM 9185 / NBRC 15509 / TH2): tmk (A4YIC4)
- Methanobrevibacter smithii (strain ATCC 35061 / DSM 861 / OCM 144 / PS): tmk (A5UKJ7)
- Methanocaldococcus jannaschii (strain ATCC 43067 / DSM 2661 / JAL-1 / JCM 10045 / NBRC 100440) (Methanococcus jannaschii): tmk (Q57741)
- Methanococcoides burtonii (strain DSM 6242 / NBRC 107633 / OCM 468 / ACE-M): tmk (Q12VF9)
- Methanococcus aeolicus (strain ATCC BAA-1280 / DSM 17508 / OCM 812 / Nankai-3): tmk (A6UTV9)
- Methanococcus maripaludis (strain C5 / ATCC BAA-1333): tmk (A4FXE4)
- Methanococcus maripaludis (strain C6 / ATCC BAA-1332): tmk (A9AAR4)
- Methanococcus maripaludis (strain C7 / ATCC BAA-1331): tmk (A6VFY2)
- Methanococcus maripaludis (strain DSM 14266 / JCM 13030 / NBRC 101832 / S2 / LL): tmk (Q6LYF7)
- Methanococcus vannielii (strain ATCC 35089 / DSM 1224 / JCM 13029 / OCM 148 / SB): tmk (A6UP44)
- Methanocorpusculum labreanum (strain ATCC 43576 / DSM 4855 / Z): tmk (A2ST45)
- Methanoculleus marisnigri (strain ATCC 35101 / DSM 1498 / JR1): tmk (A3CVV0)
- Methanopyrus kandleri (strain AV19 / DSM 6324 / JCM 9639 / NBRC 100938): tmk (Q8TZ38)
- Methanosarcina acetivorans (strain ATCC 35395 / DSM 2834 / JCM 12185 / C2A): tmk (Q8THS9)
- Methanosarcina barkeri (strain Fusaro / DSM 804): tmk (Q46DH6)
- Methanosarcina mazei (strain ATCC BAA-159 / DSM 3647 / Goe1 / Go1 / JCM 11833 / OCM 88) (Methanosarcina frisia): tmk (Q8PXV5)
- Methanosphaera stadtmanae (strain ATCC 43021 / DSM 3091 / JCM 11832 / MCB-3): tmk (Q2NHE3)
- Methanospirillum hungatei JF-1 (strain ATCC 27890 / DSM 864 / NBRC 100397 / JF-1): tmk (Q2FS90)
- Methanothermobacter thermautotrophicus (strain ATCC 29096 / DSM 1053 / JCM 10044 / NBRC 100330 / Delta H) (Methanobacterium thermoautotrophicum): tmk (O27793)
- Methylobacillus flagellatus (strain ATCC 51484 / DSM 6875 / VKM B-1610 / KT): tmk (Q1H169)
- Methylococcus capsulatus (strain ATCC 33009 / NCIMB 11132 / Bath): tmk (Q606M0)
- Monkeypox virus (MPXV): OPG178 (A0A7H0DNE5)
- Mus musculus (Mouse): Dtymk (P97930)
- Mycobacterium tuberculosis (strain ATCC 25618 / H37Rv): tmk (P9WKE1)
- Mycobacterium tuberculosis (strain CDC 1551 / Oshkosh): tmk (P9WKE0)
- Mycoplasma capricolum subsp. capricolum (strain California kid / ATCC 27343 / NCTC 10154): tmk (Q2STA4)
- Mycoplasma mobile (strain ATCC 43663 / 163K / NCTC 11711) (Mesomycoplasma mobile): tmk (Q6KIL4)
- Mycoplasma mycoides subsp. mycoides SC (strain CCUG 32753 / NCTC 10114 / PG1): tmk (Q6MUI5)
- Mycoplasmoides gallisepticum (strain R(low / passage 15 / clone 2)) (Mycoplasma gallisepticum): tmk (Q7NAD7)
- Mycoplasmoides genitalium (strain ATCC 33530 / DSM 19775 / NCTC 10195 / G37) (Mycoplasma genitalium): tmk (P47252)
- Mycoplasmoides pneumoniae (strain ATCC 29342 / M129 / Subtype 1) (Mycoplasma pneumoniae): tmk (P75106)
- Mycoplasmopsis agalactiae (strain NCTC 10123 / CIP 59.7 / PG2) (Mycoplasma agalactiae): tmk (A5IZC6)
- Mycoplasmopsis pulmonis (strain UAB CTIP) (Mycoplasma pulmonis): tmk (Q98RF7)
- Mycoplasmopsis synoviae (strain 53) (Mycoplasma synoviae): tmk (Q4A6Z8)
- Natronomonas pharaonis (strain ATCC 35678 / DSM 2160 / CIP 103997 / JCM 8858 / NBRC 14720 / NCIMB 2260 / Gabara) (Halobacterium pharaonis): tmk (Q3IRB3)
- Nautilia profundicola (strain ATCC BAA-1463 / DSM 18972 / AmH): tmk (B9L9C1)
- Neisseria gonorrhoeae (strain ATCC 700825 / FA 1090): tmk (Q5F9Z5)
- Neisseria gonorrhoeae (strain NCCP11945): tmk (B4RJR3)
- Neisseria meningitidis serogroup A / serotype 4A (strain DSM 15465 / Z2491): tmk (Q9JVE7)
- Neisseria meningitidis serogroup B (strain ATCC BAA-335 / MC58): tmk (Q9K0D9)
- Neisseria meningitidis serogroup C / serotype 2a (strain ATCC 700532 / DSM 15464 / FAM18): tmk (A1KST1)
- Nitratidesulfovibrio vulgaris (strain ATCC 29579 / DSM 644 / CCUG 34227 / NCIMB 8303 / VKM B-1760 / Hildenborough) (Desulfovibrio vulgaris): tmk (Q72A57)
- Nitratidesulfovibrio vulgaris (strain DP4) (Desulfovibrio vulgaris): tmk (A1VCE6)
- Nitratidesulfovibrio vulgaris (strain DSM 19637 / Miyazaki F) (Desulfovibrio vulgaris): tmk (B8DN41)
- Nitrobacter hamburgensis (strain DSM 10229 / NCIMB 13809 / X14): tmk (Q1QLT8)
- Nitrobacter winogradskyi (strain ATCC 25391 / DSM 10237 / CIP 104748 / NCIMB 11846 / Nb-255): tmk (Q3SSL6)
- Nitrosomonas europaea (strain ATCC 19718 / CIP 103999 / KCTC 2705 / NBRC 14298): tmk (Q82SW5)
- Nitrosomonas eutropha (strain DSM 101675 / C91 / Nm57): tmk (Q0AIL5)
- Nitrosospira multiformis (strain ATCC 25196 / NCIMB 11849 / C 71): tmk (Q2Y981)
- Nostoc punctiforme (strain ATCC 29133 / PCC 73102): tmk (B2IZE7)
- Nostoc sp. (strain PCC 7120 / SAG 25.82 / UTEX 2576): tmk (Q8YN62)
- Oceanobacillus iheyensis (strain DSM 14371 / CIP 107618 / JCM 11309 / KCTC 3954 / HTE831): tmk (Q8EU53)
- Oenococcus oeni (strain ATCC BAA-331 / PSU-1): tmk (Q04E53)
- Oleidesulfovibrio alaskensis (strain ATCC BAA-1058 / DSM 17464 / G20) (Desulfovibrio alaskensis): tmk (Q30YW1)
- Onion yellows phytoplasma (strain OY-M): tmk (Q7WSH2)
- Orientia tsutsugamushi (strain Boryong) (Rickettsia tsutsugamushi): tmk (A5CDS9)
- Orientia tsutsugamushi (strain Ikeda) (Rickettsia tsutsugamushi): tmk (B3CR61)
- Paraburkholderia phymatum (strain DSM 17167 / CIP 108236 / LMG 21445 / STM815) (Burkholderia phymatum): tmk (B2JGP7)
- Paraburkholderia phytofirmans (strain DSM 17436 / LMG 22146 / PsJN) (Burkholderia phytofirmans): tmk (B2T436)
- Paraburkholderia xenovorans (strain LB400): tmk (Q13YY3)
- Paracidovorax citrulli (strain AAC00-1) (Acidovorax citrulli): tmk (A1TSN1)
- Parasynechococcus marenigrum (strain WH8102): tmk (Q7U437)
- Pasteurella multocida (strain Pm70): tmk (Q9CKE9)
- Pectobacterium atrosepticum (strain SCRI 1043 / ATCC BAA-672) (Erwinia carotovora subsp. atroseptica): tmk (Q6D683)
- Pectobacterium carotovorum subsp. carotovorum (strain PC1): tmk (C6DKS8)
- Pediococcus pentosaceus (strain ATCC 25745 / CCUG 21536 / LMG 10740 / 183-1w): tmk (Q03E60)
- Pelobacter propionicus (strain DSM 2379 / NBRC 103807 / OttBd1): tmk (A1APK9)
- Pelodictyon phaeoclathratiforme (strain DSM 5477 / BU-1): tmk (B4SAG3)
- Pelotomaculum thermopropionicum (strain DSM 13744 / JCM 10971 / SI): tmk (A5D690)
- Photobacterium profundum (strain SS9): tmk (Q6LSW5)
- Photorhabdus laumondii subsp. laumondii (strain DSM 15139 / CIP 105565 / TT01) (Photorhabdus luminescens subsp. laumondii): tmk (Q7N391)
- Picrophilus torridus (strain ATCC 700027 / DSM 9790 / JCM 10055 / NBRC 100828 / KAW 2/3): tmk (Q6L016)
- Plasmodium falciparum (isolate 3D7): TMK (Q8I4S1)
- Polaromonas sp. (strain JS666 / ATCC BAA-500): tmk (Q12AK6)
- Prochlorococcus marinus (strain AS9601): tmk (A2BNS4)
- Prochlorococcus marinus (strain MIT 9211): tmk (A9BCY7)
- Prochlorococcus marinus (strain MIT 9215): tmk (A8G2D5)
- Prochlorococcus marinus (strain MIT 9301): tmk (A3PAJ7)
- Prochlorococcus marinus (strain MIT 9303): tmk (A2CD19)
- Prochlorococcus marinus (strain MIT 9312): tmk (Q31D51)
- Prochlorococcus marinus (strain MIT 9313): tmk (Q7V4G2)
- Prochlorococcus marinus (strain MIT 9515): tmk (A2BUA6)
- Prochlorococcus marinus (strain NATL1A): tmk (A2BZV6)
- Prochlorococcus marinus (strain NATL2A): tmk (Q46HP4)
- Prochlorococcus marinus (strain SARG / CCMP1375 / SS120): tmk (Q7VE61)
- Prochlorococcus marinus subsp. pastoris (strain CCMP1986 / NIES-2087 / MED4): tmk (Q7V3E6)
- Prosthecochloris aestuarii (strain DSM 271 / SK 413): tmk (B4S8U3)
- Protochlamydia amoebophila (strain UWE25): tmk (Q6MCA2)
- Pseudoalteromonas translucida (strain TAC 125): tmk (Q3IHC1)
- Pseudomonas aeruginosa (strain ATCC 15692 / DSM 22644 / CIP 104116 / JCM 14847 / LMG 12228 / 1C / PRS 101 / PAO1): tmk (Q9HZN8)
- Pseudomonas aeruginosa (strain LESB58): tmk (B7V167)
- Pseudomonas aeruginosa (strain UCBPP-PA14): tmk (Q02PC5)
- Pseudomonas entomophila (strain DSM 28517 / CCUG 61470 / CECT 7985 / L48): tmk (Q1ICY2)
- Pseudomonas fluorescens (strain ATCC BAA-477 / NRRL B-23932 / Pf-5): tmk (Q4KFR2)
- Pseudomonas fluorescens (strain Pf0-1): tmk (Q3K8L5)
- Pseudomonas fluorescens (strain SBW25): tmk (C3K0M9)
- Pseudomonas paraeruginosa (strain DSM 24068 / PA7) (Pseudomonas aeruginosa (strain PA7)): tmk (A6V3D6)
- Pseudomonas putida (strain ATCC 700007 / DSM 6899 / JCM 31910 / BCRC 17059 / LMG 24140 / F1): tmk (A5W709)
- Pseudomonas putida (strain GB-1): tmk (B0KF60)
- Pseudomonas putida (strain W619): tmk (B1J4Z5)
- Pseudomonas savastanoi pv. phaseolicola (strain 1448A / Race 6) (Pseudomonas syringae pv. phaseolicola (strain 1448A / Race 6)): tmk (Q48L36)
- Pseudomonas syringae pv. syringae (strain B728a): tmk (Q4ZVX2)
- Pseudomonas syringae pv. tomato (strain ATCC BAA-871 / DC3000): tmk (Q87YH1)
- Psychrobacter sp. (strain PRwf-1): tmk (A5WBP5)
- Pyrobaculum aerophilum (strain ATCC 51768 / DSM 7523 / JCM 9630 / CIP 104966 / NBRC 100827 / IM2): tmk (Q8ZY35)
- Pyrobaculum calidifontis (strain DSM 21063 / JCM 11548 / VA1): tmk (A3MSE7)
- Pyrococcus abyssi (strain GE5 / Orsay): tmk (Q9V1E9)
- Pyrococcus furiosus (strain ATCC 43587 / DSM 3638 / JCM 8422 / Vc1): tmk (Q8U071)
- Pyrococcus horikoshii (strain ATCC 700860 / DSM 12428 / JCM 9974 / NBRC 100139 / OT-3): tmk (O59366)
- Rabbitpox virus (strain Utrecht) (RPV): TMK (Q6RZD4)
- Ralstonia nicotianae (strain ATCC BAA-1114 / GMI1000) (Ralstonia solanacearum): tmk (Q8XYH4)
- Ralstonia pickettii (strain 12J): tmk (B2UBZ3)
- Rhizobium meliloti (strain 1021) (Ensifer meliloti) (Sinorhizobium meliloti): tmk (Q92PW7)
- Rhizorhabdus wittichii (strain DSM 6014 / CCUG 31198 / JCM 15750 / NBRC 105917 / EY 4224 / RW1) (Sphingomonas wittichii): tmk (A5V3I6)
- Rhodopirellula baltica (strain DSM 10527 / NCIMB 13988 / SH1): tmk (Q7UIM1)
- Rhodopseudomonas palustris (strain ATCC BAA-98 / CGA009): tmk (Q6N643)
- Rhodopseudomonas palustris (strain BisB18): tmk (Q214D4)
- Rhodopseudomonas palustris (strain TIE-1): tmk (B3QKH1)
- Rickettsia africae (strain ESF-5): tmk (C3PLG0)
- Rickettsia akari (strain Hartford): tmk (A8GPJ0)
- Rickettsia bellii (strain OSU 85-389): tmk (A8GXQ1)
- Rickettsia bellii (strain RML369-C): tmk (Q1RJZ6)
- Rickettsia canadensis (strain McKiel): tmk (A8EZQ1)
- Rickettsia conorii (strain ATCC VR-613 / Malish 7): tmk (Q92GS5)
- Rickettsia felis (strain ATCC VR-1525 / URRWXCal2) (Rickettsia azadi): tmk (Q4UMX3)
- Rickettsia massiliae (strain Mtu5): tmk (A8F2H5)
- Rickettsia peacockii (strain Rustic): tmk (C4K2K8)
- Rickettsia prowazekii (strain Madrid E): tmk (Q9ZCN9)
- Rickettsia rickettsii (strain Iowa): tmk (B0BUU8)
- Rickettsia rickettsii (strain Sheila Smith): tmk (A8GTB0)
- Rickettsia typhi (strain ATCC VR-144 / Wilmington): tmk (Q68W53)
- Roseiflexus castenholzii (strain DSM 13941 / HLO8): tmk (A7NQB4)
- Roseiflexus sp. (strain RS-1): tmk (A5UY90)
- Ruegeria pomeroyi (strain ATCC 700808 / DSM 15171 / DSS-3) (Silicibacter pomeroyi): tmk (Q5LPV9)
- Ruthia magnifica subsp. Calyptogena magnifica: tmk (A1AVP9)
- Saccharolobus solfataricus (strain ATCC 35092 / DSM 1617 / JCM 11322 / P2) (Sulfolobus solfataricus): tmk1 (Q9UXG7), tmk2 (P58157)
- Saccharomyces cerevisiae (strain ATCC 204508 / S288c) (Baker's yeast): CDC8 (P00572)
- Salmonella agona (strain SL483): tmk (B5F907)
- Salmonella arizonae (strain ATCC BAA-731 / CDC346-86 / RSK2980): tmk (A9MGB6)
- Salmonella choleraesuis (strain SC-B67): tmk (Q57QF5)
- Salmonella dublin (strain CT_02021853): tmk (B5FKA7)
- Salmonella enteritidis PT4 (strain P125109): tmk (B5QXD6)
- Salmonella gallinarum (strain 287/91 / NCTC 13346): tmk (B5RBA2)
- Salmonella heidelberg (strain SL476): tmk (B4TFH5)
- Salmonella newport (strain SL254): tmk (B4T332)
- Salmonella paratyphi A (strain AKU_12601): tmk (B5BAH5)
- Salmonella paratyphi A (strain ATCC 9150 / SARB42): tmk (Q5PGT4)
- Salmonella paratyphi B (strain ATCC BAA-1250 / SPB7): tmk (A9N5K6)
- Salmonella paratyphi C (strain RKS4594): tmk (C0Q792)
- Salmonella schwarzengrund (strain CVM19633): tmk (B4TTH0)
- Salmonella typhi: tmk (P65247)
- Salmonella typhimurium (strain LT2 / SGSC1412 / ATCC 700720): tmk (P65246)
- Schizosaccharomyces pombe (strain 972 / ATCC 24843) (Fission yeast): tmp1 (P36590)
- Serratia proteamaculans (strain 568): tmk (A8GD24)
- Shewanella amazonensis (strain ATCC BAA-1098 / SB2B): tmk (A1S792)
- Shewanella frigidimarina (strain NCIMB 400): tmk (Q081H9)
- Shewanella loihica (strain ATCC BAA-1088 / PV-4): tmk (A3QD98)
- Shewanella oneidensis (strain ATCC 700550 / JCM 31522 / CIP 106686 / LMG 19005 / NCIMB 14063 / MR-1): tmk (Q8EDX8)
- Shewanella sp. (strain ANA-3): tmk (A0KW30)
- Shewanella sp. (strain MR-4): tmk (Q0HJN0)
- Shewanella sp. (strain MR-7): tmk (Q0HVX6)
- Shigella boydii serotype 18 (strain CDC 3083-94 / BS512): tmk (B2U523)
- Shigella boydii serotype 4 (strain Sb227): tmk (Q31ZF3)
- Shigella dysenteriae serotype 1 (strain Sd197): tmk (Q32EV8)
- Shigella flexneri: tmk (P0A721)
- Shigella flexneri serotype 5b (strain 8401): tmk (Q0T5T8)
- Shigella sonnei (strain Ss046): tmk (Q3Z319)
- Shouchella clausii (strain KSM-K16) (Alkalihalobacillus clausii): tmk (Q5WLY2)
- Sodalis glossinidius (strain morsitans): tmk (Q2NU35)
- Solidesulfovibrio magneticus (strain ATCC 700980 / DSM 13731 / RS-1) (Desulfovibrio magneticus): tmk (C4XNX1)
- Staphylococcus aureus (strain COL): tmk (Q5HIJ5)
- Staphylococcus aureus (strain JH1): tmk (A6TYV6)
- Staphylococcus aureus (strain JH9): tmk (A5IQ34)
- Staphylococcus aureus (strain MRSA252): tmk (Q6GJI9)
- Staphylococcus aureus (strain MSSA476): tmk (Q6GC06)
- Staphylococcus aureus (strain MW2): tmk (Q8NY05)
- Staphylococcus aureus (strain Mu3 / ATCC 700698): tmk (A7WYM2)
- Staphylococcus aureus (strain Mu50 / ATCC 700699): tmk (P65248)
- Staphylococcus aureus (strain N315): tmk (P65249)
- Staphylococcus aureus (strain NCTC 8325 / PS 47): tmk (Q2G230)
- Staphylococcus aureus (strain USA300): tmk (Q2FJG0)
- Staphylococcus aureus (strain bovine RF122 / ET3-1): tmk (Q2YVW3)
- Staphylococcus epidermidis (strain ATCC 12228 / FDA PCI 1200): tmk (Q8CQT7)
- Staphylococcus epidermidis (strain ATCC 35984 / DSM 28319 / BCRC 17069 / CCUG 31568 / BM 3577 / RP62A): tmk (Q5HRS3)
- Staphylococcus haemolyticus (strain JCSC1435): tmk (Q4L3D9)
- Staphylococcus saprophyticus subsp. saprophyticus (strain ATCC 15305 / DSM 20229 / NCIMB 8711 / NCTC 7292 / S-41): tmk (Q49UZ1)
- Staphylothermus marinus (strain ATCC 43588 / DSM 3639 / JCM 9404 / F1): tmk (A3DM71)
- Streptococcus agalactiae serotype III (strain NEM316): tmk (Q8E3X8)
- Streptococcus agalactiae serotype Ia (strain ATCC 27591 / A909 / CDC SS700): tmk (Q3JZV8)
- Streptococcus agalactiae serotype V (strain ATCC BAA-611 / 2603 V/R): tmk (Q8DYB3)
- Streptococcus equi subsp. equi (strain 4047): tmk (C0M7M5)
- Streptococcus equi subsp. zooepidemicus (strain H70): tmk (C0MGT8)
- Streptococcus gordonii (strain Challis / ATCC 35105 / BCRC 15272 / CH1 / DL1 / V288): tmk (A8AYF8)
- Streptococcus mutans serotype c (strain ATCC 700610 / UA159): tmk (Q8DSU6)
- Streptococcus pneumoniae (strain 70585): tmk (C1C6R6)
- Streptococcus pneumoniae (strain ATCC 700669 / Spain 23F-1): tmk (B8ZP37)
- Streptococcus pneumoniae (strain ATCC BAA-255 / R6): tmk (Q8DQ58)
- Streptococcus pneumoniae (strain CGSP14): tmk (B2IP90)
- Streptococcus pneumoniae (strain Hungary19A-6): tmk (B1IBA2)
- Streptococcus pneumoniae (strain JJA): tmk (C1CDT1)
- Streptococcus pneumoniae (strain P1031): tmk (C1CK20)
- Streptococcus pneumoniae (strain Taiwan19F-14): tmk (C1CRV9)
- Streptococcus pneumoniae serotype 19F (strain G54): tmk (B5E437)
- Streptococcus pneumoniae serotype 2 (strain D39 / NCTC 7466): tmk (Q04KZ0)
- Streptococcus pneumoniae serotype 4 (strain ATCC BAA-334 / TIGR4): tmk (Q97R91)
- Streptococcus pyogenes serotype M1: tmk (Q9A190)
- Streptococcus pyogenes serotype M18 (strain MGAS8232): tmk (Q8P2B1)
- Streptococcus pyogenes serotype M3 (strain ATCC BAA-595 / MGAS315): tmk (P0DC02)
- Streptococcus pyogenes serotype M3 (strain SSI-1): tmk (P0DC03)
- Streptococcus pyogenes serotype M49 (strain NZ131): tmk (B5XK00)
- Streptococcus pyogenes serotype M5 (strain Manfredo): tmk (A2RG70)
- Streptococcus pyogenes serotype M6 (strain ATCC BAA-946 / MGAS10394): tmk (Q5XDM2)
- Streptococcus sanguinis (strain SK36): tmk (A3CPJ9)
- Streptococcus thermophilus (strain ATCC BAA-250 / LMG 18311): tmk (Q5M5I6)
- Streptococcus thermophilus (strain ATCC BAA-491 / LMD-9): tmk (Q03LW8)
- Streptococcus thermophilus (strain CNRZ 1066): tmk (Q5M0Z9)
- Streptococcus uberis (strain ATCC BAA-854 / 0140J): tmk (B9DTV7)
- Stutzerimonas stutzeri (strain A1501) (Pseudomonas stutzeri): tmk (A4VMR6)
- Sulfolobus acidocaldarius (strain ATCC 33909 / DSM 639 / JCM 8929 / NBRC 15157 / NCIMB 11770): tmk (Q4JAC4)
- Sulfurihydrogenibium sp. (strain YO3AOP1): tmk (B2V7X0)
- Sulfurimonas denitrificans (strain ATCC 33889 / DSM 1251) (Thiomicrospira denitrificans (strain ATCC 33889 / DSM 1251)): tmk (Q30RH7)
- Sulfurisphaera tokodaii (strain DSM 16993 / JCM 10545 / NBRC 100140 / 7) (Sulfolobus tokodaii): tmk1 (Q975E6), tmk (Q970Q8)
- Sulfurovum sp. (strain NBC37-1): tmk (A6Q9Z8)
- Symbiobacterium thermophilum (strain DSM 24528 / JCM 14929 / IAM 14863 / T): tmk (Q67JB0)
- Synechococcus sp. (strain CC9311): tmk (Q0I6Z1)
- Synechococcus sp. (strain CC9605): tmk (Q3AH20)
- Synechococcus sp. (strain CC9902): tmk (Q3B043)
- Synechococcus sp. (strain JA-2-3B'a(2-13)) (Cyanobacteria bacterium Yellowstone B-Prime): tmk (Q2JN62)
- Synechococcus sp. (strain JA-3-3Ab) (Cyanobacteria bacterium Yellowstone A-Prime): tmk (Q2JR37)
- Synechococcus sp. (strain RCC307): tmk (A5GQJ8)
- Synechococcus sp. (strain WH7803): tmk (A5GP05)
- Synechocystis sp. (strain ATCC 27184 / PCC 6803 / Kazusa): tmk (Q55593)
- Syntrophotalea carbinolica (strain DSM 2380 / NBRC 103641 / GraBd1) (Pelobacter carbinolicus): tmk (Q3A3X3)
- Syntrophus aciditrophicus (strain SB): tmk (Q2LUB1)
- Teredinibacter turnerae (strain ATCC 39867 / T7901): tmk (C5BU64)
- Thermoanaerobacter pseudethanolicus (strain ATCC 33223 / 39E) (Clostridium thermohydrosulfuricum): tmk (B0K7K7)
- Thermoanaerobacter sp. (strain X514): tmk (B0K119)
- Thermococcus gammatolerans (strain DSM 15229 / JCM 11827 / EJ3): tmk (C5A1K2)
- Thermococcus kodakarensis (strain ATCC BAA-918 / JCM 12380 / KOD1) (Pyrococcus kodakaraensis (strain KOD1)): tmk (Q5JH21)
- Thermococcus onnurineus (strain NA1): tmk (B6YSZ4)
- Thermococcus sibiricus (strain DSM 12597 / MM 739): tmk (C6A0S1)
- Thermomicrobium roseum (strain ATCC 27502 / DSM 5159 / P-2): tmk (B9KXL4)
- Thermoplasma acidophilum (strain ATCC 25905 / DSM 1728 / JCM 9062 / NBRC 15155 / AMRC-C165): tmk (Q9HLZ2)
- Thermoplasma volcanium (strain ATCC 51530 / DSM 4299 / JCM 9571 / NBRC 15438 / GSS1): tmk (Q97CC8)
- Thermosipho africanus (strain TCF52B): tmk (B7IHT2)
- Thermosipho melanesiensis (strain DSM 12029 / CIP 104789 / BI429): tmk (A6LLI7)
- Thermosynechococcus vestitus (strain NIES-2133 / IAM M-273 / BP-1): tmk (Q8DHA4)
- Thermotoga maritima (strain ATCC 43589 / DSM 3109 / JCM 10099 / NBRC 100826 / MSB8): tmk (Q9X0I3)
- Thermotoga petrophila (strain ATCC BAA-488 / DSM 13995 / JCM 10881 / RKU-1): tmk (A5IN77)
- Thermotoga sp. (strain RQ2): tmk (B1L821)
- Thermus thermophilus (strain ATCC 27634 / DSM 579 / HB8): tmk (Q5SHX3)
- Thermus thermophilus (strain ATCC BAA-163 / DSM 7039 / HB27): tmk (Q72I89)
- Thiobacillus denitrificans (strain ATCC 25259 / T1): tmk (Q3SIM9)
- Treponema pallidum (strain DSM 117211 / Nichols): tmk (O83373)
- Trichlorobacter lovleyi (strain ATCC BAA-1151 / DSM 17278 / SZ) (Geobacter lovleyi): tmk (B3E2K5)
- Trichodesmium erythraeum (strain IMS101): tmk (Q115I0)
- Trichormus variabilis (strain ATCC 29413 / PCC 7937) (Anabaena variabilis): tmk (Q3MBQ2)
- Tropheryma whipplei (strain TW08/27) (Whipple's bacillus): tmk (Q83HB8)
- Tropheryma whipplei (strain Twist) (Whipple's bacillus): tmk (Q83FM3)
- Ureaplasma parvum serovar 3 (strain ATCC 27815 / 27 / NCTC 11736): tmk (B1AI06)
- Ureaplasma parvum serovar 3 (strain ATCC 700970): tmk (Q9PRC5)
- Vaccinia virus (strain Ankara) (VACV): TMK (Q76RA8)
- Vaccinia virus (strain Copenhagen) (VACV): OPG178 (P68693)
- Vaccinia virus (strain Tian Tan) (VACV): TMK (Q77TG7)
- Vaccinia virus (strain Western Reserve) (VACV) (Vaccinia virus (strain WR)): OPG178 (Q80HT9)
- Variola virus: OPG178 (P0DSV6)
- Variola virus (isolate Human/India/Ind3/1967) (VARV) (Smallpox virus): OPG178 (P0DSV5)
- Verminephrobacter eiseniae (strain EF01-2): tmk (A1WGM5)
- Vesicomyosocius okutanii subsp. Calyptogena okutanii (strain HA): tmk (A5CXH6)
- Vibrio campbellii (strain ATCC BAA-1116): tmk (A7MVG2)
- Vibrio cholerae serotype O1 (strain ATCC 39315 / El Tor Inaba N16961): tmk (Q9KQI2)
- Vibrio cholerae serotype O1 (strain ATCC 39541 / Classical Ogawa 395 / O395): tmk (A5F6P9)
- Vibrio cholerae serotype O1 (strain M66-2): tmk (C3LNW7)
- Vibrio parahaemolyticus serotype O3:K6 (strain RIMD 2210633): tmk (Q87N26)
- Vibrio vulnificus (strain CMCP6): tmk (Q8D8H5)
- Vibrio vulnificus (strain YJ016): tmk (Q7MLZ6)
- Wigglesworthia glossinidia brevipalpis: tmk (Q8D3A7)
- Wolbachia pipientis subsp. Culex pipiens (strain wPip): tmk (B3CM94)
- Wolbachia pipientis wMel: tmk (Q73FS2)
- Wolbachia sp. subsp. Brugia malayi (strain TRS): tmk (Q5GTD5)
- Wolinella succinogenes (strain ATCC 29543 / DSM 1740 / CCUG 13145 / JCM 31913 / LMG 7466 / NCTC 11488 / FDC 602W) (Vibrio succinogenes): tmk (Q7M9X1)
- Xanthomonas campestris pv. campestris (strain 8004): tmk (Q4UPG4)
- Xanthomonas campestris pv. campestris (strain ATCC 33913 / DSM 3586 / NCPPB 528 / LMG 568 / P 25): tmk (Q8P3Y6)
- Xanthomonas campestris pv. campestris (strain B100): tmk (B0RXV1)
- Xanthomonas citri pv. citri (strain 306): tmk (Q8PFG7)
- Xanthomonas euvesicatoria pv. vesicatoria (strain 85-10) (Xanthomonas campestris pv. vesicatoria): tmk (Q3BN25)
- Xanthomonas oryzae pv. oryzae (strain KACC10331 / KXO85): tmk (Q5H5T5)
- Xanthomonas oryzae pv. oryzae (strain MAFF 311018): tmk (Q2P8H9)
- Xanthomonas oryzae pv. oryzae (strain PXO99A): tmk (B2SS96)
- Xylella fastidiosa (strain 9a5c): tmk (Q9PFS7)
- Xylella fastidiosa (strain M12): tmk (B0U447)
- Xylella fastidiosa (strain M23): tmk (B2I7G4)
- Xylella fastidiosa (strain Temecula1 / ATCC 700964): tmk (Q87B89)
- Yersinia enterocolitica serotype O:8 / biotype 1B (strain NCTC 13174 / 8081): tmk (A1JN89)
- Yersinia pestis: tmk (O69169)
- Yersinia pestis (strain Pestoides F): tmk (A4TLR5)
- Yersinia pestis bv. Antiqua (strain Angola): tmk (A9R3P0)
- Yersinia pestis bv. Antiqua (strain Antiqua): tmk (Q1C6N6)
- Yersinia pestis bv. Antiqua (strain Nepal516): tmk (Q1CI27)
- Yersinia pseudotuberculosis serotype I (strain IP32953): tmk (Q669L8)
- Yersinia pseudotuberculosis serotype IB (strain PB1/+): tmk (B2K751)
- Yersinia pseudotuberculosis serotype O:1b (strain IP 31758): tmk (A7FH32)
- Yersinia pseudotuberculosis serotype O:3 (strain YPIII): tmk (B1JI38)
